Telomere Extension By Telomerase

Organism: Homo sapiens
Source: Reactome R-HSA-171319; GO: telomere maintenance via telomerase (GO:0007004)

Parent pathway: Extension of Telomeres

Humans, like most eukaryotic organisms, add direct repeats to the telomere using a specialized DNA polymerase called telomerase. Telomerase is a ribonucleoprotein (RNP) complex minimally composed of a conserved protein subunit containing a reverse transcriptase domain (human telomerase reverse transcriptase, hTERT) and a template-containing RNA (human telomerase RNA component, hTERC, or hTR, hTER). The primer for telomerase is the G-rich single-strand overhang at the chromosome end.
Telomerase can perform multiple rounds of repeat synthesis. The reaction cycle has been inferred from in vitro studies of telomerase from multiple organisms and can be described as having four events: 1) DNA primer recognition, 2) RNA template alignment, 3) elongation, and 4) translocation. Telomeric DNA is recognized in part by a presumed "anchor site" in hTERT, which preferentially binds G-rich DNA, and this interaction can affect elongation and translocation steps. This interaction occurs 5' of the alignment of the RNA template with the end nucleotides of the chromosome. RNA alignment positions the template adjacent to the chromosome terminus. During elongation, the template directs sequential addition of nucleotides to the telomere end. After synthesis of a repeat is completed, relative movement of telomerase and the primer, termed translocation, repositions telomerase at the end of the newly added sequence to allow initiation of another round of repeat addition.
Evidence (PubMed): 14685173, 15189140

Steps, following the curated links (steps without a link are placed after those that make their inputs):

Step 1. PP6-PPP6R3 dephosphorylates TERF2
The regulatory subunit PPP6R3 of the protein phosphatase complex PP6 facilitates PP6-mediated dephosphorylation of the shelterin subunit TERF2 at serine residue S365. PP6-mediated dephosphorylation of TERF2 occurs at the S phase entry and enables timely loading of RTEL1 to telomere ends (Sarek et al. 2019).
Inputs: Telomeric G-strand chromosome end:Shelterin (p-S365-TERF2) + H2O
Outputs: Pi + Telomeric G-strand chromosome end:Shelterin
Location: nucleoplasm
Catalysed by: PP6-PPP6R3, protein serine/threonine phosphatase activity (EC 3.1.3.16)
Where:
  Telomeric G-strand chromosome end:Shelterin (p-S365-TERF2) = complex of polynucleotide, Shelterin complex (p-S365-TERF2)
  Shelterin complex (p-S365-TERF2) = complex of p-S365-TERF2 homodimer, TINF2, ACD, TERF1 homodimer, POT1, 2 TERF2IP
  p-S365-TERF2 homodimer = complex of 2 p-S365-TERF2
  p-S365-TERF2: with O-phospho-L-serine at 365
  TERF1 homodimer = complex of 2 TERF1
  Telomeric G-strand chromosome end:Shelterin = complex of Shelterin complex, polynucleotide
  Shelterin complex = complex of TINF2, ACD, TERF1 homodimer, POT1, 2 TERF2IP, TERF2 homodimer
  TERF2 homodimer = complex of 2 TERF2
  PP6-PPP6R3 = complex of ANKRD28, PPP6R3, PPP6C
Evidence (PubMed): 31723267
Followed by: step 4, step 2

Step 2. CDK2:CCNA phosphorylates TERF2
Outside of the S phase of the cell cycle, the shelterin complex subunit TERF2 (TRF2) is phosphorylated on serine residue S365. This phosphorylation is performed by the complex of CDK2 and cyclin A (CCNA). Phosphorylation of TERF2 at S365 prevents association of RTEL1 with telomeres, thus protecting t-loops from promiscuous unwinding and inappropriate activation of ATM (Sarek et al. 2019).
Inputs: ATP + Telomeric G-strand chromosome end:Shelterin
Outputs: ADP + Telomeric G-strand chromosome end:Shelterin (p-S365-TERF2)
Location: nucleoplasm
Catalysed by: CCNA:p-T160-CDK2, cyclin-dependent protein serine/threonine kinase activity (EC 2.7.11.22)
Where:
  CCNA:p-T160-CDK2 = complex of p-T160-CDK2, CCNA
  p-T160-CDK2: with O-phospho-L-threonine at 160
  CCNA = any of CCNA1, CCNA2
Evidence (PubMed): 31723267
Followed by: step 1

Step 3. Biogenesis and assembly of the telomerase RNP
hTERC is transcribed as a precursor and is processed at its 3' end to yield a 451 nucleotide RNA (Zaug et al. 1996). The accumulation of hTERC that has undergone this processing event requires a conserved region of sequence termed the box H/ACA motif (Mitchell et al. 1999a). This motif is bound by a complex containing DKC1 (dyskerin), and mutations in dyskerin affect the processing and accumulation of hTERC (Mitchell et al. 1999b; Mitchell and Collins 2000; Fu and Collins 2003). Studies of purified, catalytically active telomerase indicate that the minimal structure that has telomerase activity in vitro is a complex of one molecule of hTERC RNA, one molecule of hTERT and two molecules of DKC1 (dyskerin) (Cohen et al. 2007). A cryo-electron microscopy (EM) structure of human substrate-bound telomerase holoenzyme revealed that, in addition to one molecule of hTERC RNA, one molecule of hTERT and two molecules of DKC1, the holoenzyme also contains one molecule of WRAP53 (TCAB1, also known as telomere Cajal body protein 1) and two molecules of each NOP10, NHP2 (NOLA2) and GAR1 (Nguyen et al. 2018). WRAP53 is needed for the activity and localization of the telomerase holoenzyme to Cajal bodies (Venteicher et al. 2009). Homozygosity for NHP2 mutations is associated with telomerase failure (dyskeratosis congenita) in humans (Vuillamy et al. 2008). Several additional proteins may associate with the holoenzyme, promoting its assembly and modulating its activity. RUVBL1 (pontin) and RUVBL2 (reptin) are found associated with human telomerase RNPs purified from HeLa cells, and activities of these proteins are required for telomerase RNP assembly in vivo (Venteicher et al. 2008). Pontin and reptin may modulate the interaction between SHQ1 and DKC1 (Machado-Pinilla et al. 2012), but as their exact roles in the assembly and function of telomerase RNP remain unclear, they are annotated simply as positive regulators of telomerase RNP formation.
The core components hTERC and hTERT undergo trafficking in the cell that may be important for telomerase function. hTERC has been found localized in multiple nuclear structures, including Cajal bodies, nucleoli, and at telomeres (Mitchell et al. 1999a; Jady et al. 2004; Zhu et al. 2004; Jady et al. 2006; Tomlinson et al. 2006). hTERT is also reported localize in Cajal bodies, nucleoli, and to associate with telomeres (Etheridge et al. 2002; Wong et al. 2002; Yang et al. 2002; Zhu et al. 2004; Tomlinson et al. 2006). Some of the factors that regulate trafficking of these two core components of telomerase have been identified, such as nucleolin (Khurts et al. 2004), SMN (Bachand et al. 2002), and 14-3-3 (Seimiya et al. 2000). Cytological studies of HeLa cells suggest that the localization of the telomerase core components can change through the cell-cycle (Jady et al. 2006; Tomlinson et al. 2006). Despite these studies, it is not clear in which compartment hTERT and hTERC assemble to form functional telomerase RNP.
The assembly of telomerase involves the chaperone proteins p23 and Hsp90, which stably associate with telomerase in vitro (Holt et al. 1999; Forsythe et al. 2001; Keppler et al. 2006). A number of other proteins interact with the telomerase RNP, but it is not clear if they play a role in telomerase assembly. Interestingly, assembled human telomerase RNP can multimerize, though the function of multimerization remains unclear (Beattie et al. 2001; Wenz et al. 2001; Arai et al. 2002).
Inputs: 2 DKC1 + Telomerase RNA Component (TERC) + WRAP53 + TERT + 2 GAR1 + 2 NHP2 + 2 NOP10
Outputs: Telomerase RNP
Location: nucleoplasm
Activated by: RUVBL1 | RUVBL2
Where:
  Telomerase RNP = complex of 2 DKC1, Telomerase RNA Component (TERC), WRAP53, TERT, 2 GAR1, 2 NHP2, 2 NOP10
Evidence (PubMed): 29695869, 17395830, 11956201, 22923768, 19179534, 14528011, 18358808, 16714764, 11432839, 8602368, 12221125, 10197982, 16319170, 11274138, 12676087, 12699629, 10835362, 12198499, 11509658, 14981093, 18523010, 10983983, 16339074, 2769858, 15371412, 12083802, 10591218, 11751869
Followed by: step 4

Step 4. Recruitment of Telomerase RNP to the Telomeric Chromosome End
Studies in yeast and human cells indicate that recruitment of telomerase to a telomere may be influenced by multiple variables, including regulatory protein factors, hTERT domains, telomere length, and the cell cycle stage. First, in yeast, the telomerase associated factor Est1 and the single-strand DNA binding protein Cdc13 play roles in telomerase recruitment (Pennock et al. 2001; Bianchi et al. 2004). Analogous proteins exist in human cells (Est1A, Est1B, Est1C, and POT1, respectively); however, how or whether these proteins are directly involved in telomerase recruitment remains to be elucidated. Second, N-terminal residues of hTERT within the DAT (dissociate the activities of telomerase) domain may have a role in binding single stranded telomeric DNA as the "anchor site" (Lee et al. 1993; Moriarty et al. 2005). Third, a cis-acting mechanism in yeast and humans that regulates telomere length maintenance may modulate telomerase access to the telomere (reviewed in Blackburn 2001; Smogorzewska and de Lange, 2004). Long telomeres, which have more associated protein factors, are in a state that is acted on by telomerase less frequently than that of short telomeres, which have fewer associated factors. Whether short telomeres actively recruit telomerase remains to be determined. Last, the recruitment of telomerase to telomeres shows cell-cycle regulation (Taggart et al. 2002; Smith et al. 2003; Fisher et al. 2004; Jady et al. 2006; Tomlinson et al. 2006). Presence of the telomeric protection complex shelterin at telomeres is necessary for the recruitment of telomerase. ACD (TPP1), the subunit of the shelterin complex, directly interacts, through its TEL patch region, with telomerase and is required for telomerase function in vivo (Abreu et al. 2010, Nandakumar et al. 2012, Sexton et al. 2014). The interaction involves the TEN domain of TERT (Schmidt et al. 2014).
The helicase RTEL1 is recruited to telomeres in S phase via direct interaction with the shelterin complex subunit TREF2. RTEL1 is needed for T-loop unwinding and resolution of telomeric G-quadruplex (G4) DNA structures, necessary steps for efficient telomere replication (Vannier et al. 2012, Sarek et al. 2015). Germline mutations in RTEL1 cause a severe form of dyskeratosis congenita, a telomere disorder syndrome, called Hoyeraal Hreidarsson syndrome (Ballew, Yeager et al. 2013; Walne et al. 2013; Ballew, Joseph et al. 2013, Le Guen et al. 2013, Deng et al. 2013). Loading of RTEL1 to telomere ends is negatively regulated outside of S phase by CDK2:CCNA-mediated phosphorylation of the shelterin complex subunit TERF2 at serine residue S365. At the S phase entry, TERF2 is dephosphorylated by the PP6 phosphatase, thus allowing timely RTEL1 loading (Sarek et al. 2019).
Inputs: Telomerase RNP + Telomeric G-strand chromosome end:Shelterin + RTEL1
Outputs: Telomerase RNP:G-strand telomeric chromosome end
Location: nucleoplasm
Activated by: PP6-PPP6R3
Inhibitors (-): CCNA:p-T160-CDK2
Where:
  Telomerase RNP:G-strand telomeric chromosome end = complex of Telomerase RNP, Telomeric G-strand chromosome end:Shelterin, RTEL1
Evidence (PubMed): 11239396, 23329068, 31723267, 25271372, 20404094, 11572773, 11017190, 15469829, 12589054, 24009516, 25128433, 23591994, 16319170, 1585795, 15189140, 12169735, 8413255, 23103865, 16339074, 23959892, 15060173, 16120835, 25620558, 23453664, 22579284
Followed by: step 5

Step 5. Alignment Of The RNA Template On The Telomeric Chromosome End
In vitro studies of telomerase complexes derived from multiple organisms indicate that at least two types of interactions are important for telomerase RNP catalytic site alignment at the 3' G-rich single-strand telomere end. In one interaction, an alignment region in hTERC base-pairs with the 3' G-rich single-strand telomeric DNA end to form an RNA-DNA hybrid, which positions the template adjacent to the 3' end of the telomere. In a second interaction, a portion of hTERT is proposed to interact with the DNA 5' of the telomerase RNA/DNA primer hybrid (Harrington and Greider 1991; Morin 1991; Moriarty et al. 2005), which is important for the catalytic rate (Lee and Blackburn, 1993) and presumably allows telomerase to maintain contact with the chromosome during the translocation step. How the anchor site binding and template hybridization are coordinated is not known.
Inputs: Telomerase RNP:G-strand telomeric chromosome end
Outputs: Telomerase RNP Bound and base-paired to the Telomeric Chromosome End
Location: nucleoplasm
Where:
  Telomerase RNP Bound and base-paired to the Telomeric Chromosome End = complex of Shelterin complex, polynucleotide, Telomerase RNP, RTEL1
Evidence (PubMed): 1896088, 1896089, 16120835, 8413255, 15189140
Followed by: step 6

Step 6. Elongation Of The Telomeric Chromosome End
The template of hTERC directs the sequential addition of nucleotides to the 3' telomeric DNA end. Following addition of a nucleotide, the template and catalytic site must move relative to one another within the telomerase RNP to place the appropriate template residue in the active site. As base-pairing and nucleotide addition occur at one end of the template, base pair melting occurs at the other (Collins and Greider 1993; Wang and Blackburn, 1997; Hammond and Cech 1998; Benjamin et al. 2000; Forstemann and Lingner 2005). This un-pairing is thought to reduce the energy used for mediating the subsequent translocation step. Nucleotide addition can occur up until the template boundary which in hTERC is defined by a helix called P1b (Chen and Greider 2003).
Inputs: Telomerase RNP Bound and base-paired to the Telomeric Chromosome End + dGTP + dATP + TTP + dCTP
Outputs: Telomerase RNP:Telomeric Chromosome End with an Additional single Stranded Telomere repeat
Location: nucleoplasm
Catalysed by: Telomerase RNP Bound and base-paired to the Telomeric Chromosome End, telomerase activity (active unit: Telomerase RNP) (EC 2.7.7.49)
Where:
  TTP = dTTP(4-)
  Telomerase RNP:Telomeric Chromosome End with an Additional single Stranded Telomere repeat = complex of Shelterin complex, polynucleotide, Telomerase RNP, RTEL1
Evidence (PubMed): 10825187, 8330740, 9548747, 14630939, 15189140, 9049315, 15776019
Followed by: step 7

Step 7. Translocation Of Telomerase RNP And Alignment Of RNA Template (TERC) To Extended Single Stranded Telomeric Chromosome-End
The human telomerase RNP can catalyze multiple rounds of repeat addition on the same telomeric substrate in vitro. Before initiating synthesis of another repeat, telomerase undergoes a translocation step to reposition itself on the telomere. Base pairs in the DNA/RNA hybrid are unannealed, the RNA template is repositioned relative to the active site, and the template base-pairs at the 3' end of the newly synthesized DNA. The anchor site interaction with DNA 5' of the RNA-DNA duplex is thought to maintain the interaction of telomerase with DNA during the translocation step.
Inputs: Telomerase RNP:Telomeric Chromosome End with an Additional single Stranded Telomere repeat
Outputs: Telomerase Holoenzyme Base-paired to the Telomeric Chromosome End with an Additional single Stranded Telomere repeat
Location: nucleoplasm
Where:
  Telomerase Holoenzyme Base-paired to the Telomeric Chromosome End with an Additional single Stranded Telomere repeat = complex of Shelterin complex, polynucleotide, Telomerase RNP, RTEL1
Evidence (PubMed): 15189140
Followed by: step 8

Step 8. Elongation of Extended Telomeric Chromosome End
The elongation reaction proceeds as follows: The template of hTERC directs the sequential addition of nucleotides to the 3' telomeric DNA end. Following addition of a nucleotide, the template and catalytic site must move relative to one another within the telomerase RNP to place the appropriate template residue in the active site. As base-pairing and nucleotide addition occur at one end of the template, base pair melting occurs at the other (Collins and Greider 1993; Wang and Blackburn, 1997; Hammond and Cech 1998; Benjamin et al. 2000; Forstemann and Lingner 2005). This un-pairing is thought to reduce the energy used for mediating the subsequent translocation step. Nucleotide addition can occur up until the template boundary which in hTERC is defined by a helix called P1b (Chen and Greider 2003).
Inputs: dGTP + Telomerase Holoenzyme Base-paired to the Telomeric Chromosome End with an Additional single Stranded Telomere repeat + dATP + TTP + dCTP
Outputs: Telomerase Holoenzyme:Telomeric RNP End with Two Additional Single Stranded Telomere Repeats
Location: nucleoplasm
Catalysed by: Telomerase Holoenzyme Base-paired to the Telomeric Chromosome End with an Additional single Stranded Telomere repeat, telomerase activity (active unit: Telomerase RNP) (EC 2.7.7.49)
Where:
  Telomerase Holoenzyme:Telomeric RNP End with Two Additional Single Stranded Telomere Repeats = complex of Shelterin complex, Telomerase RNP, polynucleotide, RTEL1
Evidence (PubMed): 10825187, 8330740, 9548747, 14630939, 15189140, 15776019, 9049315
Followed by: step 9
Leads on, in another pathway, to: Telomere C-strand synthesis initiation

Step 9. Disassociation of Telomerase RNP and the Chromosome End
In vitro, telomerase can disassociate from the primer following addition of each nucleotide or during the translocation step. The regulation of telomerase disassociation from the telomere in vivo is not well-characterized (de Lange 2002, Zhu et al. 2003, Ye et al. 2004, Smorgozewska and de Lange 2004, Tomita 2018). One factor that may be involved is a helicase termed hPIF1, which can unanneal the telomerase RNA/telomeric DNA hybrid (Boule et al. 2005; Zhang et al. 2006). PIF1 can directly interact with telomerase (Mateyak and Zakian 2006) and it acts to inhibit telomerase activity and telomere lengthening (Zhang et al. 2006, Paeschke et al. 2013).
In addition to regulation of telomere lengthening, PIF1 is also involved in resolution of G-quadruplex (G4) structures in single-stranded nucleic acid intermediates that form during DNA replication and gene expression (Sanders 2010, Paeschke et al. 2013).
Inputs: Telomerase Holoenzyme:Telomeric RNP End with Two Additional Single Stranded Telomere Repeats + ATP + H2O
Outputs: ADP + Telomerase RNP + H+ + Pi + RTEL1 + Telomeric G-strand chromosome end with two additional single strand repeats
Location: nucleoplasm
Catalysed by: PIF1, 5'-3' DNA/RNA helicase activity
Where:
  Telomeric G-strand chromosome end with two additional single strand repeats = complex of Shelterin complex, polynucleotide
Evidence (PubMed): 20524933, 23657261, 16121131, 11850778, 15316005, 14690602, 29663033, 15189140, 16522649, 17172855
Leads on, in another pathway, to: DNA polymerase:primase binds G-strand of the telomere (in Telomere C-strand synthesis initiation)

Step 10. DKC1 binds SHQ1
SHQ1 is an evolutionarily conserved protein involved in assembly of H/ACA ribonucleoparticles, including telomerase RNPs. SHQ1 binds to DKC1 (dyskerin) and, by sequestering DKC1, it regulates the step-wise functional assembly of the telomerase holoenzyme (Grozdanov, Roy et al. 2009). A subset of DKC1 (dyskerin) mutations that cause dyskeratosis congenita, a rare bone marrow failure syndrome, modulate the affinity of DKC1 for SHQ1, thus preventing the assembly of telomerase RNPs (Grozdanov, Fernandez-Fuentes et al. 2009). Rarely, mutations in SHQ1 that impair binding to DKC1 cause a dyskeratosis congenita-like disease phenotype (Bizarro and Meier 2017).
Inputs: DKC1 + SHQ1
Outputs: DKC1:SHQ1
Location: nucleoplasm
Where:
  DKC1:SHQ1 = complex of DKC1, SHQ1
Evidence (PubMed): 29178645, 19383767, 19734544

Genes (24): ACD, ANKRD28, CCNA1, CCNA2, CDK2, DKC1, GAR1, NHP2, NOP10, PIF1, POT1, PPP6C, PPP6R3, RTEL1, RUVBL1, RUVBL2, SHQ1, TERC, TERF1, TERF2, TERF2IP, TERT, TINF2, WRAP53